Pathway figure: Role of microRNA319 in creeping bentgrass salinity and drought stress response
Paper: Role of microRNA319 in creeping bentgrass salinity and drought stress response. Man Zhou, et al. Plant Signal Behav. 2014;9:e28700. PMC4091478, F1

Caption: Figure 1. Hypothetical model of molecular mechanisms of miR319-mediated plant salinity and drought stress tolerance in creeping bentgrass. The accumulation of mature miR319 was elevated upon salt and drought stress, which causes downregulation of at least 4 putative target genes of miR319 (AsPCF5, AsPCF6, AsPCF8, and AsTCP14) as well as a homolog of the rice NAC domain gene AsNAC60, and therefore positively contributing to plant abiotic stress response. Hormones might also regulate miR319 and its targets, and the expression level of the miR319 targets might be a balance of miR319-mediated target cleavage and hormone regulation of the targets. Furthermore, HKT gene families involved in salt exclusion mechanisms as well as mechanisms controlling the timing of gene expression network are also hypothesized to play an important role in this pathway.
